Type: small molecule
Organism: Homo sapiens

Curated causal relations that act on it:
RNA Polymerase III (complex: POLR3A, POLR1C, POLR3G, CRCP, POLR3D, POLR1D, POLR2E, POLR2H, POLR2K, POLR2F, POLR2L, POLR3C, POLR3F, POLR3E, POLR3B, POLR3K, POLR3H) up-regulates the quantity of [this small molecule] by chemical modification.
  Evidence (PMID 27911719; Homo sapiens): RNAPIII is specialized for transcription of short, abundant nonprotein-coding RNA transcripts. In addition to all tRNAs, RNAPIII transcribes the 5S rRNA and other essential RNAs, including the U6 small nuclear RNA (snRNA), the snR52 small nucleolar RNA and the RNA components of the signal recognition particle (SRP1) and RNase P (RPR1)

Regulated entity: tRNA(Sec)
Identifier: CHEBI:29264